CBX7: innate immunity interactions
Curated in InnateDB. Organism: Homo sapiens.

RNF2 interacts with CBX7 (physical association). affinity chromatography technology, PMID 19636380; affinity chromatography technology, PMID 21282530; anti bait coimmunoprecipitation, epithelial cell, prostate gland, PMID 24457600; affinity chromatography technology, PMID 24457600